Equation: adenosine(2503) in 23S rRNA + 2 reduced [2Fe-2S]-[ferredoxin] + 2 S-adenosyl-L-methionine = 8-methyladenosine(2503) in 23S rRNA + 5'-deoxyadenosine + L-methionine + 2 oxidized [2Fe-2S]-[ferredoxin] + S-adenosyl-L-homocysteine
Participants:
- adenosine(2503) in 23S rRNA: GENERIC:10152; reactive part AMP residue (CHEBI:74411, position 2503)
- 2 x reduced [2Fe-2S]-[ferredoxin]: GENERIC:10001; reactive part [2Fe-2S](1+) (CHEBI:33738)
- 2 x S-adenosyl-L-methionine [S-adenosyl-L-methionine zwitterion]: CHEBI:59789; formula C15H23N6O5S, charge 1; SMILES C[S+](CC[C@H]([NH3+])C(=O)[O-])C[C@H]1O[C@@H](n2cnc3c(N)ncnc32)[C@H](O)[C@@H]1O
- 8-methyladenosine(2503) in 23S rRNA: GENERIC:10153; reactive part 8-methyladenosine 5'-phosphate residue (CHEBI:74543, position 2503)
- 5'-deoxyadenosine: CHEBI:17319; formula C10H13N5O3, charge 0; SMILES C[C@H]1O[C@@H](n2cnc3c(N)ncnc32)[C@H](O)[C@@H]1O
- L-methionine [L-methionine zwitterion]: CHEBI:57844; formula C5H11NO2S, charge 0; SMILES CSCC[C@H]([NH3+])C(=O)[O-]
- S-adenosyl-L-homocysteine [S-adenosyl-L-homocysteine zwitterion]: CHEBI:57856; formula C14H20N6O5S, charge 0; SMILES Nc1ncnc2c1ncn2[C@@H]1O[C@H](CSCC[C@H]([NH3+])C(=O)[O-])[C@@H](O)[C@H]1O
- 2 x oxidized [2Fe-2S]-[ferredoxin]: GENERIC:10000; reactive part [2Fe-2S](2+) (CHEBI:33737)
Reaction SMILES (left to right): *O[C@H]1[C@@H](O)[C@H](N2C=NC3=C2N=CN=C3N)O[C@@H]1COP(*)(=O)[O-].S1[Fe]S[Fe+]1.S1[Fe]S[Fe+]1.C[S+](CC[C@H]([NH3+])C(=O)[O-])C[C@H]1O[C@@H](N2C=NC3=C2N=CN=C3N)[C@H](O)[C@@H]1O.C[S+](CC[C@H]([NH3+])C(=O)[O-])C[C@H]1O[C@@H](N2C=NC3=C2N=CN=C3N)[C@H](O)[C@@H]1O>>*O[C@H]1[C@@H](O)[C@H](N2C(C)=NC3=C2N=CN=C3N)O[C@@H]1COP(*)(=O)[O-].C[C@H]1O[C@@H](N2C=NC3=C(N)N=CN=C32)[C@H](O)[C@@H]1O.CSCC[C@H]([NH3+])C(=O)[O-].S1[Fe+]S[Fe+]1.S1[Fe+]S[Fe+]1.NC1=NC=NC2=C1N=CN2[C@@H]1O[C@H](CSCC[C@H]([NH3+])C(=O)[O-])[C@@H](O)[C@H]1O
Status: approved, chemically balanced.

Enzymes curated in Swiss-Prot (11 proteins, 11 organisms):
- Mammaliicoccus sciuri (Staphylococcus sciuri): cfr (Q9FBG4; experimental; PMID:19144912)
- Staphylococcus aureus: cfr (A5HBL2; experimental; PMID:21415317)
- Bacillus velezensis (strain DSM 23117 / BGSC 10A6 / LMG 26770 / FZB42) (Bacillus amyloliquefaciens subsp. plantarum): cfr (A7Z1T2; by sequence model)
- Clostridium botulinum (strain ATCC 19397 / Type A): cfr (A7FX96; by sequence model)
- Clostridium botulinum (strain Hall / ATCC 3502 / NCTC 13319 / Type A): cfr (A5I5U3; by sequence model)
- Clostridium botulinum (strain Langeland / NCTC 10281 / Type F): cfr (A7GH77; by sequence model)
- Clostridium botulinum (strain Loch Maree / Type A3): cfr (B1KZ37; by sequence model)
- Clostridium botulinum (strain Okra / Type B1): cfr (B1IL14; by sequence model)
- Lachnoclostridium phytofermentans (strain ATCC 700394 / DSM 18823 / ISDg) (Clostridium phytofermentans): cfr (A9KK15; by sequence model)
- Shouchella clausii (strain KSM-K16) (Alkalihalobacillus clausii): cfr (Q5WJ42; by sequence model)
- Staphylococcus warneri: cfr (A2AXI2; by sequence model)

Literature: PMID:21368151, PMID:23644479, PMID:20184321, PMID:21415317, PMID:23088750, PMID:24806349, PMID:21527678, PMID:19144912, PMID:20007606

Enzyme classification: EC 2.1.1.224, 23S rRNA (adenine(2503)-C(8))-methyltransferase
Cross-references: MetaCyc RXN-12465
Rhea entry RHEA:42632.
